Organism: Cupriavidus pinatubonensis (strain JMP 134 / LMG 1197) (Cupriavidus necator (strain JMP 134))

Member: Glucans biosynthesis glucosyltransferase H, gene opgH (Reut_B4034), UniProt Q46TZ4, EC 2.4.1.-
  Location: Cell inner membrane; Multi-pass membrane protein
  Function: Involved in the biosynthesis of osmoregulated periplasmic glucans (OPGs).
  Evidence for the pathway: by sequence model

Pathway: osmoregulated periplasmic glucan (OPG) biosynthesis (glycan metabolism) in Cupriavidus pinatubonensis (strain JMP 134 / LMG 1197) (Cupriavidus necator (strain JMP 134)).
